Text mining of the figure suggests these Homo sapiens genes: BCL6, IFNG, IL10, IL12A
Text mining of the figure suggests these Mus musculus genes: Bcl6, Ifng, Il10, Il12a

Caption: Genotype, phenotype, and dose effects on Bcl6 inhibition upstream of the secreted factors canonical pathway. Upstream inhibition of the secreted factors canonical pathway was characterized using IPA with the Fischer’s Exact method (FDR < 0.10) on fold changes of log2(average AgNP/vehicle control) (n = 54) for AJ:Normal (A), B6:Normal (B), AJ:T2-Skewed (C), and B6:T2-Skewed (D) exposed to nominal doses of 0, 12.5, or 50 µg AgNP/ml media for an acute 24 h exposure. Central icons represent the upstream inhibitor (Bcl6), peripheral icons represent cytokine/growth factors, and arrows represent predicted relationships. n = 3 biological replicates.
Paper: The Effects of Genotype × Phenotype Interactions on Transcriptional Response to Silver Nanoparticle Toxicity in Organotypic Cultures of Murine Tracheal Epithelial Cells. Tyler P Nicholas, et al. Toxicol Sci. 2020 Jan;173(1):131-143. PMC6944213, F6
Pathway figure: Genotype, phenotype, and dose effects on Bcl6 inhibition upstream of the secreted factors canonical pathway
